Relations of Homo sapiens LANCL2 in Comparative Toxicogenomics Database, through Pathway Commons
Pathway Commons computed the links between genes from records about chemicals. Many just mean that two genes share a chemical or a treatment in the cited papers.

LANCL2 has its state changed by OGA.
LANCL2 is affected by 2,2',4,4'-Tetrabromodiphenyl ether [PMID 31675489]; 2,4-dibromophenyl 2,4,6-tribromophenyl ether [PMID 31675489]; 2-methylcholine [PMID 21179406]; 3,3',5,5'-tetrabromobisphenol A [PMID 31675489]; 4,4'-sulfonyldiphenol [PMID 34186270]; 5-aza-2'-deoxycytidine [PMID 23300844]; Bisphenol B [PMID 34186270]; CGP 52608 [PMID 28238834]; Lactic Acid [PMID 30851411]; Mercury [PMID 19937285]; N(alpha)-methyl-L-tryptophan [PMID 31054353]; acrylamide [PMID 32763439]; aflatoxin B1 [PMID 27153756]; benzo[a]pyrene [PMID 27901495]; bisphenol A [PMID 31675489, 34186270]; bisphenol F [PMID 34186270]; cisplatin [PMID 23300844, 27392435, 27594783]; cyclosporin A [PMID 27989131]; entinostat [PMID 27188386]; enzyme inhibitor [PMID 23301498]; ivermectin [PMID 32959892]; methotrexate [PMID 24449571]; methylmercury chloride [PMID 28001369]; trichostatin A [PMID 24935251, 28542535]; tunicamycin [PMID 29453283].
LANCL2 is affected by valproic acid [PMID 21427059, 23179753, 24935251, 25979313, 27188386, 29154799].
LANCL2 is in a complex with RORA.